iECIAI1_1343: Reactions with no subsystem
Organism: Escherichia coli IAI1
9 reactions and 16 genes.

1. Cytidylate kinase (dCMP)
   ATP C10H12N5O13P3 + CTP C9H12N3O14P3 + DCMP C9H12N3O7P <=> ADP C10H12N5O10P2 + CDP C9H12N3O11P2 + DCDP C9H12N3O10P2  (cytosol)
   Genes: cmk [ECIAI1_0951]

2. Hydroxyacylglutathione hydrolase
   H2O + (R)-S-Lactoylglutathione => Reduced glutathione + H+ + D-Lactate + Methylglyoxal  (cytosol)
   Genes: gloB [ECIAI1_0220]

3. Glutaredoxin reductase, EC 1.8.4.2
   Glutaredoxin (oxidized) + 2 Reduced glutathione => Glutaredoxin (reduced) + Oxidized glutathione  (cytosol)
   Genes: grxB [ECIAI1_1099] or grxC [ECIAI1_3783] or ydhD [ECIAI1_1706] or grxA [ECIAI1_0888]

4. 3'-nucleotidase (UMP) (periplasm)
   3-Dehydro-L-gulonate [cytosol] + 3 UMP C9H11N2O9P [periplasm] + ATP C10H12N5O13P3 [cytosol] + H2O [periplasm] => 3-keto-L-gulonate-6-phosphate [cytosol] + ADP C10H12N5O10P2 [cytosol] + H+ [cytosol] + Phosphate [periplasm] + Uridine [periplasm]
   Genes: cpdB [ECIAI1_4447]

5. DsbC:glutathione thiotransferase
   Protein disulfide isomerase II (oxidized) + 2 Reduced glutathione => Protein disulfide isomerase II (reduced) + Oxidized glutathione  (periplasm)
   Genes: dsbC [ECIAI1_3012]

6. DsbD reductase
   Fused thiol:disulfide interchange protein (oxidized) + Reduced thioredoxin => Fused thiol:disulfide interchange protein (reduced) + Oxidized thioredoxin  (cytosol)
   Genes: (dipZ [ECIAI1_4369] and trxC [ECIAI1_2700]) or (dipZ [ECIAI1_4369] and trxA [ECIAI1_3967])

7. DsbG:glutathione thiotransferase
   Periplasmic disulfide isomerase/thiol-disulphide oxidase (oxidized) + 2 Reduced glutathione => Periplasmic disulfide isomerase/thiol-disulphide oxidase (reduced) + Oxidized glutathione  (periplasm)
   Genes: dsbG [ECIAI1_0589]

8. Phosphonate hydrogenase (periplasm)
   H2O + Phosphonate => Hydrogen + Phosphate  (periplasm)
   Genes: phoA [ECIAI1_0382]

9. Flavodoxin reductase (NADPH), EC 1.19.1.1
   Flavodoxin (oxidized) - obsolete + H+ + NADPH => Flavodoxin (reduced) - obsolete + NADP+  (cytosol)
   Genes: (fldA [ECIAI1_0663] and fpr [ECIAI1_4129]) or (fldB [ECIAI1_3014] and fpr [ECIAI1_4129])